ECM23 (SGD:S000005942)
GO-CAM causal activity model. Organism: Saccharomyces cerevisiae S288C.

Annotated activities:
- ECM23 acts in pseudohyphal growth [mutant phenotype: PMID 11889490]
- ECM23 has sequence-specific DNA binding [high throughput direct assay: PMID 19111667]
- ECM23 has zinc ion binding [automatically integrated combinatorial: PMID 30358795]
Other statements:
- ECM23 has no recorded location [no data found: GO_REF:0000015]